Pathway: 3',5'-cyclic di-GMP biosynthesis
Organism: Salmonella typhi

Class: Purine metabolism

Member: Probable diguanylate cyclase DgcQ, gene dgcQ (STY2194), UniProt Q8Z5R0, EC 2.7.7.65
  2 GTP = 3',3'-c-di-GMP + 2 diphosphate [RHEA:24898]
  Cofactors: Mg(2+)
  Location: Cell inner membrane; Multi-pass membrane protein
  Function: Catalyzes the synthesis of cyclic-di-GMP (c-di-GMP) via the condensation of 2 GTP molecules (By similarity). Cyclic-di-GMP is a second messenger which controls cell surface-associated traits in bacteria. Involved in the regulation of cellulose production (By similarity).
  Evidence for the pathway: by similarity
